MNXR108655: R04098

Reaction: 3-methylbutanoyl-CoA = branched-chain fatty acid
Not balanced or not checked.
Compounds:
- 3-methylbutanoyl-CoA (MNXM1363975; chebi:57345), C26H40N7O17P3S, charge -4, SMILES CC(C)CC(=O)SCCNC(=O)CCNC(=O)[C@H](O)C(C)(C)COP(=O)([O-])OP(=O)([O-])OC[C@H]1O[C@@H](N2C=NC3=C2N=CN=C3N)[C@H](O)[C@@H]1OP(=O)([O-])[O-]
- branched-chain fatty acid (MNXM5646; chebi:35819)

The same reaction in each source database:
- KEGG R04098: 3-Methylbutanoyl-CoA <=> Branched chain fatty acid
- ModelSEED rxn06587 (R04098): Isovaleryl-CoA = Branched chain fatty acid
